Organism: Arabidopsis thaliana
Source: AraCyc 15.0

Reaction steps:
1. choline + ATP => H+ + phosphocholine + ADP (EC 2.7.1.32)
   enzyme: choline kinase, encoded by AT4G09760.1; evidence: computational
2. H+ + phosphocholine + CTP => CDP-choline + diphosphate (EC 2.7.7.15)
   enzyme: choline-phosphate cytidylyltransferase, encoded by AT4G15130.1, AT2G32260.1; evidence: experimental, PMID 19667100
3. a 1,2-diacyl-sn-glycerol + CDP-choline <=> a phosphatidylcholine + CMP + H+ (EC 2.7.8.2)
   enzyme: CDP-choline:1,2-diacylglycerol cholinephosphotransferase, encoded by AT3G25585.2, AT1G13560.1; inhibited by CMP (allosteric), Ca2+; evidence: experimental. Note: Two cDNA's from Arabidopsis thaliana (AtAAPT1, AtAAPT2) have been isolated from an Arabidopsis cDNA library using the AAPT cDNA from soybean as a heterologous hybridization probe. Both cDNA's encode aminoalcoholphosphotransferases involved in the nucleotide pathway of the biosynthesis of phosphatidylethanolamine (PE) and phosphatidylcholine (PC) as demonstrated by gene expression in yeast mutants lacking those enzyme activities. It has been demonstrated that both AtAAPT1 and AtAAPT2 convert CDP-ethanolamine and CDP-choline into the corresponding phopsphatidylalcohols although with slight differences regarding the substrate preference. AtAAPT2 showed a higher preference for CDP-choline over CDP-ethanolamine in comparison to AtAAPT1 and was also inhibited to a lesser degree by Ca2+ and Cytidine monophosphate (CMP) than AtAAPT1. Both enzymes (AtAAPT1, AtAAPT2) were able to catalyze the reverse reaction supporting the proposal that diacylglycerol, involved as substrate in both PC and triacylglycerol biosynthesis (diacylglycerol and triacylglycerol biosynthesis), is in equilibrium with PC and maintains this equilibrium via the reversibility of the cholinephosphotransferase reaction. AtAAPT1 and AtAAPT2 seem to represent the only aminoalcoholphosphotransferases in Arabidopsis as concluded from the Southern blotting patterns. Both polypetides contain seven membrane spanning regions as shown by their hydropathy files. This finding is in agreement with other AAPT's isolated so far and confirms their localization in membranes.
   enzyme: diacylglycerol cholinephosphotransferase, encoded by AT3G25585.1; evidence: computational

Genes (5): AT4G09760, CCT2, CCT1, AAPT2, AAPT1

Pathway name: phosphatidylcholine biosynthesis I

Identifier: PWY3O-450
Synonyms: CDP-choline pathway; Kennedy pathway
Pathway class: Phosphatidylcholine Biosynthesis
Part of: superpathway of phosphatidylcholine biosynthesis
Evidence: experimental
References: PMID 15147879

Summary:
General Background

Phosphatidylcholine is one of the major constituents of membrane phospholipids in eukaryotes (see superpathway of phospholipid biosynthesis II (plants)). It is also present in the membranes of some bacteria. The phosphatidylcholine biosynthetic pathways vary among different organisms. 

At least four alternative routes have been reported in plants (see 1-4 below, [PMID 16666397, 16666464, 11115895, 7998981, 15147879]). Additional routes were reported in animals and yeast (see 1 and 5 below, [PMID 438165, 16246068] and reviewed in [PMID 18204095, 17010666]) and bacteria (see 1, 5 and 6 below, [PMID 10858449, 14756787] and reviewed in [PMID 14663079, 20656373]).

1) The first pathway (depicted here) is a branch of the Kennedy pathway for the de novo biosynthesis of phosphatidylethanolamine (an L-1-phosphatidylethanolamine) and phosphatidylcholine (a phosphatidylcholine) in eukaryotes (reviewed in [PMID 20503434]) (see also phosphatidylethanolamine biosynthesis II). 

2) The second pathway (phosphatidylcholine biosynthesis II) depends on three consecutive N-methylation steps that are carried out on phospho-bases, phosphoethanolamine, phospho-N-methylethanolamine, and phospho-N-dimethylethanolamine. 

3) The third pathway (phosphatidylcholine biosynthesis III) depends on an initial N-methylation with phospho-base phosphoethanolamine, and followed by two downstream N-methylations on phosphatidyl-bases, phosphatidyl-N-methylethanolamine and phosphatidyl-N-dimethylethanolamine. In plants, phosphatidyl-N-methylethanolamine is believed to be derived from CDP-methylethanolamine, whereas in animals, it is a direct methylation product from phosphatidylethanolamine [PMID 438165]. 

4) The fourth pathway (phosphatidylcholine biosynthesis IV) depends on two N-methylations with phospho-base phosphoethanolamine and phospho-N-methylethanolamine, followed by a downstream N-methylation on phosphatidyl-base phosphatidyl-N-dimethylethanolamine.

5) The fifth pathway (phosphatidylcholine biosynthesis V) depends on the direct conversion of the phosphatidyl-base phosphatidylethanolamine to phosphatidylcholine by successive methylations.

6) The sixth pathway (phosphatidylcholine biosynthesis VI) involves a one-step direct condensation of choline with CDP-diacylglycerol to form phosphatidylcholine by the bacterial enzyme phosphatidylcholine synthase (EC 2.7.8.24).

About This Pathway

This pathway depends on choline kinase and on the availability of choline. Animals obtain choline, an essential nutrient, primarily from the diet. They can also produce choline by conversion of phosphatidylethanolamine to phosphatidylcholine (see 5 above) followed by catabolism of phosphatidylcholine to choline (see pathway phospholipases) (reviewed in [PMID 18204095]).

The yeast Saccharomyces cerevisiae also utilizes the pathway shown here, although the methylation pathway shown in phosphatidylcholine biosynthesis V is its primary pathway. In the pathway shown here, either exogenous choline is taken up by active transport, or endogenous choline can be obtained from phosphatidylcholine turnover (reviewed in [PMID 17010666, 16246068]).

It is generally accepted that plants produce phosphatidylcholine via a mixed CDP-choline and methylation pathway (in [PMID 15147879]) (see pathway superpathway of phosphatidylcholine biosynthesis). Choline kinase activity has been reported from a number of plants such as Arabidopsis [PMID 15147879], soybean [PMID 8934624] and castor bean [PMID 2925673]. In Arabidopsis, this pathway is significant when the plants are under salt stress [PMID 2925673]. 

In addition, this pathway has been identified in the bacterium Treponema denticola [PMID 14756787].
